Pathway: ergot alkaloid biosynthesis
Organism: Trichophyton verrucosum (strain HKI 0517)

Class: Alkaloid biosynthesis

Member: Tryptophan dimethylallyltransferase, gene dmaW, UniProt D4D449, EC 2.5.1.34
  dimethylallyl diphosphate + L-tryptophan = 4-(3-methylbut-2-enyl)-L-tryptophan + diphosphate [RHEA:14173]
  Evidence for the pathway: curator inference (PMID:22403186)
Member: Catalase easC, gene easC, UniProt D4D445, EC 1.11.-.-
  Cofactors: heme
  Function: Catalase; part of the gene cluster that mediates the biosynthesis of fungal ergot alkaloid (PubMed:22403186). DmaW catalyzes the first step of ergot alkaloid biosynthesis by condensing dimethylallyl diphosphate (DMAP) and tryptophan to form 4-dimethylallyl-L-tryptophan (PubMed:22403186). The second step is catalyzed by the methyltransferase easF that methylates 4-dimethylallyl-L-tryptophan in the presence of S-adenosyl-L-methionine, resulting in the formation of 4-dimethylallyl-L-abrine (PubMed:22403186). The catalase easC and the FAD-dependent oxidoreductase easE then transform 4-dimethylallyl-L-abrine to chanoclavine-I which is further oxidized by easD in the presence of NAD(+), resulting in the formation of chanoclavine-I aldehyde (PubMed:22403186). Chanoclavine-I aldehyde is the precursor of ergoamides and ergopeptines in Clavicipitaceae, and clavine-type alcaloids such as fumiclavine in Trichocomaceae (PubMed:22403186). However, the metabolites downstream of chanoclavine-I aldehyde in Arthrodermataceae have not been identified yet (PubMed:22403186).
  Evidence for the pathway: curator inference (PMID:22403186)
Member: Chanoclavine-I dehydrogenase easD, gene easD, UniProt D4D446, EC 1.1.1.332
  chanoclavine-I + NAD(+) = chanoclavine-I aldehyde + NADH + H(+) [RHEA:33891]
  Evidence for the pathway: curator inference (PMID:22403186)
Member: FAD-linked oxidoreductase easE, gene easE, UniProt D4D448, EC 1.-.-.-
  Cofactors: FAD
  Function: FAD-linked oxidoreductase; part of the gene cluster that mediates the biosynthesis of fungal ergot alkaloid (PubMed:22403186). DmaW catalyzes the first step of ergot alkaloid biosynthesis by condensing dimethylallyl diphosphate (DMAP) and tryptophan to form 4-dimethylallyl-L-tryptophan (PubMed:22403186). The second step is catalyzed by the methyltransferase easF that methylates 4-dimethylallyl-L-tryptophan in the presence of S-adenosyl-L-methionine, resulting in the formation of 4-dimethylallyl-L-abrine (PubMed:22403186). The catalase easC and the FAD-dependent oxidoreductase easE then transform 4-dimethylallyl-L-abrine to chanoclavine-I which is further oxidized by easD in the presence of NAD(+), resulting in the formation of chanoclavine-I aldehyde (PubMed:22403186). Chanoclavine-I aldehyde is the precursor of ergoamides and ergopeptines in Clavicipitaceae, and clavine-type alcaloids such as fumiclavine in Trichocomaceae (PubMed:22403186). However, the metabolites downstream of chanoclavine-I aldehyde in Arthrodermataceae have not been identified yet (PubMed:22403186).
  Evidence for the pathway: curator inference (PMID:22403186)
Member: 4-dimethylallyltryptophan N-methyltransferase easF, gene easF, UniProt D4D447, EC 2.1.1.261
  4-(3-methylbut-2-enyl)-L-tryptophan + S-adenosyl-L-methionine = 4-(3-methylbut-2-enyl)-L-abrine + S-adenosyl-L-homocysteine + H(+) [RHEA:34435]
  Evidence for the pathway: curator inference (PMID:22403186)
